(Gal)2(GalNAc)1(GlcA)2(Xyl)1(Ser)1 (cpd21610) in ModelSEED biochemistry

KEGG G00159

Formed in:
- UDPglucuronate + (Gal)2(GalNAc)1(GlcA)1(Xyl)1(Ser)1 <=> UDP + (Gal)2(GalNAc)1(GlcA)2(Xyl)1(Ser)1 (rxn39540)
Consumed in:
- UDP-N-acetyl-D-galactosamine + (Gal)2(GalNAc)1(GlcA)2(Xyl)1(Ser)1 <=> UDP + (Gal)2(GalNAc)2(GlcA)2(Xyl)1(Ser)1 (rxn39541)